Organism: Rattus norvegicus
Source: CORUM
Cell line: liver
Purification: anti bait coimmunoprecipitation
Reference: PMID 15247922

Subunits (4):
- Pigr (polymeric immunoglobulin receptor): Polymeric immunoglobulin receptor
- Vps26a (VPS26 retromer complex component A): Vacuolar protein sorting-associated protein 26A
- Vps29 (VPS29 retromer complex component): Vacuolar protein sorting-associated protein 29
- Vps35 (VPS35 retromer complex component): Putative uncharacterized protein

Complex: Pigr-Vps35-Vps26a-Vps29 complex
The authors showed that the mammalian Vps35-Vps29-Vps26 retromer subcomplex is involved in pIgR-pIgA transcytosis.
Functions: intracellular protein transport; protein targeting; protein transport; retrograde transport, vesicle recycling within Golgi; endosome
